Cadmium Chloride
Saccostrea glomerata, Comparative Toxicogenomics Database, MeSH D019256

Cadmium Chloride results in decreased expression of mRNA:
- DEF, MT, SOD3 (PMID 23545341)

Cadmium Chloride results in decreased expression of protein:
- DDX4, HSP70 (PMID 22030410)
